Pathway: gluconeogenesis
Organism: Synechocystis sp. (strain ATCC 27184 / PCC 6803 / Kazusa)

Class: Carbohydrate biosynthesis

Member: Glucose-6-phosphate isomerase, gene pgi (slr1349), UniProt P52983, EC 5.3.1.9
  alpha-D-glucose 6-phosphate = beta-D-fructose 6-phosphate [RHEA:11816]
  Location: Cytoplasm
  Evidence for the pathway: by sequence model
Member: Phosphoenolpyruvate synthase, gene ppsA (slr0301), UniProt Q55905, EC 2.7.9.2
  pyruvate + ATP + H2O = phosphoenolpyruvate + AMP + phosphate + 2 H(+) [RHEA:11364]
  Cofactors: Mg(2+)
Member: Triosephosphate isomerase, gene tpiA (slr0783), UniProt Q59994, EC 5.3.1.1
  D-glyceraldehyde 3-phosphate = dihydroxyacetone phosphate [RHEA:18585]
  Location: Cytoplasm
  Evidence for the pathway: by sequence model
